5-hydroxyflavone
Homo sapiens, Comparative Toxicogenomics Database, MeSH C062711

5-hydroxyflavone results in decreased activity of protein:
- CYP1A1, CYP1A2, CYP3A4 (PMID 21053930)

5-hydroxyflavone results in increased activity of protein:
- CYP3A4 (PMID 31756459)

Interactions in context:
- 5-hydroxyflavone inhibits the reaction [ABCB1 protein results in decreased uptake of Rhodamine 123] (PMID 34217736)
- 5-hydroxyflavone inhibits the reaction [Elacridar inhibits the reaction [ABCB1 protein results in decreased uptake of Daunorubicin]] (PMID 34217736)
- CYP1A1 protein results in increased oxidation of 5-hydroxyflavone (PMID 30964977)
- CYP1A2 protein results in increased oxidation of 5-hydroxyflavone (PMID 30964977)
- 5-hydroxyflavone binds to and results in decreased activity of CYP1B1 protein (PMID 21053930)
- CYP1B1 protein alternative form results in increased oxidation of 5-hydroxyflavone (PMID 30964977)
- CYP2A13 protein results in increased oxidation of 5-hydroxyflavone (PMID 30964977)
- [CYP2A6 protein co-treated with POR protein] results in increased oxidation of 5-hydroxyflavone (PMID 30964977)
- CYP2B6 protein results in increased oxidation of 5-hydroxyflavone (PMID 30964977)
- 5-hydroxyflavone inhibits the reaction [CYP2C9 protein results in increased hydroxylation of Flurbiprofen] (PMID 21053930)
- [5-hydroxyflavone results in increased activity of CYP3A4 protein] which results in increased metabolism of Midazolam (PMID 31756459)
- [[5-hydroxyflavone results in increased activity of CYP3A4 protein] which results in increased metabolism of Midazolam] which results in increased chemical synthesis of 1-hydroxymethylmidazolam (PMID 31756459)
- 5-hydroxyflavone inhibits the reaction [PKM protein results in increased metabolism of Phosphoenolpyruvate] (PMID 25388478)

Effects on cell and tissue processes:
- 5-hydroxyflavone inhibits the reaction [IGF1 protein promotes the reaction [Estradiol results in increased cell population proliferation]], in MCF-7 Cells (PMID 17458902)
- 5-hydroxyflavone results in decreased wound healing, spreading of cells, in Bone and Bones, Cell Line, Tumor (PMID 27600294)
